MNXR122358: RXN-8525.c

Reaction: palustradiene-diol = Palustradienal + H2O
Mass and charge balanced.
Compounds:
- palustradiene-diol (MNXM12582; metacycM:CPD-8715), C20H32O2, charge 0, SMILES CC(C)C1=CC2=C(CC1)[C@@]1(C)CCC[C@@](C)(C(O)O)[C@@H]1CC2
- Palustradienal (MNXM7620; chebi:81595), C20H30O, charge 0, SMILES CC(C)C1=CC2=C(CC1)[C@@]1(C)CCC[C@@](C)(C=O)[C@@H]1CC2
- H2O (WATER; mnx:WATER), H2O, charge 0, SMILES [H]O[H]

The same reaction in each source database:
- MetaCyc RXN-8525: palustradiene-diol => palustradienal + H2O
- ModelSEED rxn24982 (RXN-8525.c): palustradiene-diol = H2O + Palustradienal
